ZAP70: pathway-derived functional interactions
Reactome functional interaction network. Organism: Homo sapiens.

ZAP70 acts on [activation, catalysis, same complex, same reaction] LAT.
ZAP70 acts on [activation, catalysis, same reaction] GRAP2, LCP2.
ZAP70 acts on [activation, same complex, shared input] CBL.
ZAP70 acts on [activation, same reaction] VAV1.
ZAP70 acts on [activation] CSK, DBNL, MAP4K1, PAG1, PRKCQ, SHC1.
ZAP70 acts on [catalysis, same complex, shared input] PLCG1.
ZAP70 acts on and is acted on by [catalysis, same complex, shared input] CD247, CD3D, CD3E, CD3G.
ZAP70 acts on and is inhibited (-) by [activation, inhibition] PTPN11.
ZAP70 is acted on by [activation] CD28, CD80, CD86, PTPN6.
ZAP70 is acted on by [catalysis, same complex, shared input] CD4, HLA-DPA1, HLA-DPB1, HLA-DQA1, HLA-DQA2, HLA-DQB1, HLA-DQB2, HLA-DRA, HLA-DRB1, HLA-DRB3, HLA-DRB4, HLA-DRB5, LCK, TRAC, TRAV19, TRAV29DV5, TRAV8-4, TRBC1, TRBV12-3, TRBV7-9.
ZAP70 is acted on by [catalysis] PTPN22.
ZAP70 is functionally linked, without direction, to [same complex, same reaction, shared input] ITK.
ZAP70 is functionally linked, without direction, to [same complex, same reaction] FYN.
ZAP70 is functionally linked, without direction, to [same complex, shared input] B2M, BTK, CD8A, CD8B, HLA-A, PLCG2, RHOH, SH3BP2, SLA2, TRAV3, TRB.
ZAP70 is functionally linked, without direction, to [same complex] BLK, BLNK, FGR, HCK, LYN, SRC, YES1.
ZAP70 is functionally linked, without direction, to [shared input] CD74, HLA-DMA, HLA-DOA.
ZAP70 is inhibited by (-) [inhibition] CD101.